L-2-amino-thiazoline-4-carboxylic acid-Lcysteine conversion

Functional roles, each with the reactions it catalyses.

Beta-ureidopropionase (EC 3.5.1.6)
  H2O + 2 H+ + 3-Ureidopropanoate => CO2 + NH3 + beta-Alanine (rxn00654)
  H2O + 2 H+ + 3-Ureidoisobutyrate => CO2 + NH3 + 3-Aminoisobutanoate (rxn03188)

Class: Amino Acids and Derivatives